Aph1a (MGI:MGI:2385110)
Organism: Mus musculus
Type: Gene Ontology causal activity model

Annotated activities:
- Aph1a acts causally upstream of or within protein processing [sequence alignment: PMID 12297508]
- Aph1a acts causally upstream of or within metanephros development [mutant phenotype: PMID 12952904]
- Aph1a acts causally upstream of or within Notch receptor processing (occurs in fibroblast) [mutant phenotype: PMID 20130175]
- Aph1a has peptidase activity [sequence alignment: PMID 12297508]
- Aph1a has protein binding; input Psen2 [physical interaction: PMID 15474363]
- Aph1a has protein binding; input Psen1 [physical interaction: PMID 15474363]
- Aph1a has protein binding; input Ncstn [physical interaction: PMID 15474363]
- Aph1a has protein binding; input Psenen [physical interaction: PMID 15474363]
Other statements:
- Aph1a (located in membrane) [sequence alignment: PMID 12297508]
- Aph1a (part of gamma-secretase complex) [direct assay: PMID 19299585]
- Aph1a (part of gamma-secretase complex) [direct assay: PMID 20674680]